Target: Cx47
Class: ion channel
Family: Connexins and Pannexins
Genes: human GJC2; mouse Gjc2; rat Gjc2

Ligands:
- Endogenous: Ca2+ (inhibitor, non-selective; human; blocked by raising external Ca2+)
- Approved drug: flufenamic acid (inhibitor, non-selective; human)
- carbenoxolone (inhibitor, non-selective; human)
- octanol (inhibitor, non-selective; human)